Organisms with evidence: Bacillus sp. HYS-1, Xanthobacter autotrophicus
Source: MetaCyc
The source copy stores no step order; order and directions below are inferred from shared metabolites.

Steps:
1. butachlor + H2O => 2-chloro-N-(2,6-diethylphenyl)-N-hydroxymethylacetamide + butan-1-ol (EC 3.1.3.-)
   enzyme: butachlor esterase, gene not recorded
   enzyme: butachlor esterase [Bacillus sp. HYS-1], encoded by dbo
2. 2-chloro-N-(2,6-diethylphenyl)-N-hydroxymethylacetamide + a reduced unknown electron carrier => 2-chloro-N-(2,6-diethylphenyl)-N-methylacetamide + H2O + an oxidized unknown electron carrier
   no enzyme is linked to this step in the database
3. 2-chloro-N-(2,6-diethylphenyl)-N-methylacetamide + H2O => 2-chloro-N-(2,6-diethylphenyl)acetamide + methanol (EC 3.1.3.-)
   no enzyme is linked to this step in the database
4. 2-chloro-N-(2,6-diethylphenyl)acetamide + H2O => 2,6-diethylaniline + 2-chloroacetate + H+ (EC 3.5.1.-)
   no enzyme is linked to this step in the database
5. 2-chloroacetate + H2O => H+ + glycolate + chloride (EC 3.8.1.3)
   enzyme: chloroacetate dehalogenase, gene not recorded (protein DhlB)
   enzyme: chloroacetate dehalogenase [Xanthobacter autotrophicus], encoded by dhlB
6. 2,6-diethylaniline => aniline
   no enzyme is linked to this step in the database
   follows step 4

Genes (2): dbo, dhlB

The pathway described above is: butachlor degradation

Identifier: PWY-7771
Pathway class: Chloroaromatic Compound Degradation
Expected taxonomic range: Bacteria
